Reaction: 2-Dehydro-D-glucose + H2O2 = beta-D-glucose + O2
Mass and charge balanced.
Compounds:
- 2-Dehydro-D-glucose (MNXM1104378; keggC:C02779), C6H10O6, charge 0, SMILES O=C1[C@H](O)O[C@H](CO)[C@@H](O)[C@@H]1O
- H2O2 (MNXM732620; chebi:16240), H2O2, charge 0, SMILES [H]OO[H]
- beta-D-glucose (MNXM1364060; chebi:15903), C6H12O6, charge 0, SMILES OC[C@H]1O[C@@H](O)[C@H](O)[C@@H](O)[C@@H]1O
- O2 (MNXM735438; chebi:15379), O2, charge 0, SMILES O=O

The same reaction in each source database:
- ModelSEED: O2 + beta-D-Glucose = H2O2 + 2-Dehydro-D-glucose

Names: D-glucose:oxygen 2-oxidoreductase; R00302; glucose 2-oxidase; pyranose oxidase; pyranose-2-oxidase; pyranose:oxygen 2-oxidoreductase
EC numbers: 1.1.3.10 (pyranose oxidase)
Source identifiers: ModelSEED rxn15027
MetaNetX MNXR173087
